dif-1, Protein DIF-1 (Caenorhabditis elegans)

Lipid-related gene in the LIPID MAPS Proteome Database (LMP008228). Gene ID 177530. UniProt Q27257.

Synonyms: CELE_F49E8.5
Alternate names: Protein DIF-1
Function: Seems to play a role in the maintenance of tissue differentiation in the developing embryo, but not for its initiation.
Similarity: Belongs to the mitochondrial carrier (TC 2.A.29) family. {ECO:0000305}.
Similarity: Contains 3 Solcar repeats. {ECO:0000255 PROSITE- ProRule:PRU00282}.
Subcellular Location: Mitochondrion inner membrane {ECO:0000305}; Multi-pass membrane protein {ECO:0000305}.
Reactome pathways: Import of palmitoyl-CoA into the mitochondrial matrix
GO function: transporter activity (IMP)
GO process: mitochondrial transport (IMP); multicellular organismal development (IEA); transmembrane transport (IEA)
GO component: integral component of membrane (IEA); mitochondrial envelope (IMP); mitochondrial inner membrane (IEA)
Domains: Adenine nucleotide translocator 1; Mitochondrial carrier domain; Mitochondrial substrate/solute carrier